RGS21: pathway-derived functional interactions
Reactome functional interaction network. Organism: Homo sapiens.

- RGS21 is functionally linked, without direction, to [same complex, shared input] GNA11, GNA14, GNA15, GNAI1, GNAI2, GNAI3, GNAQ, GNAT3.